1,3-Dichloro-2-propanol: biotransformation pathway (enviPath, EAWAG-BBD)

Halohydrins, including 1,3-dichloro-2-propanol (DCP) and 3-chloro-1,2-epoxypropane (epichlorohydrin), are suspected of being carcinogenic, mutagenic and genotoxic. Epichlorohydrin is a synthetic precursor of DCP, which is used as a general solvent, as an intermediate in organic synthesis and in paints, varnishes, lacquers, water colors, binders and photographic lacquers. Two pathways for the degradation of DCP are found in Corynebacterium sp. strain N-1074 which are catalyzed by two groups of two isoenzymes ([http://www.ncbi.nlm.nih.gov/pubmed/1447132|Nakamura et al., 1992]). One group of two enzymes, originally designated Ia and IIa, catalyzes the non-stereospecific dechlorination and subsequent hydrolyzation of DCP. Both enzymes accept (R)- and (S)-enantiomers as substrates and convert them to racemic product mixtures ([http://www.ncbi.nlm.nih.gov/pubmed/7765275|Nakamura et al., 1994]). The second group of enzymes, designated Ib and IIb, also accept (R)- and (S)-enantiomers, but convert them to (R)-rich products ([http://www.ncbi.nlm.nih.gov/pubmed/1447132|Nakamura et al., 1992]). Comparisons of protein sequences and immunological properties have shown that halohydrin hydrogen-halide-lyase (HHHL) A (enzyme Ia) is similar, but not identical to HHHL B (enzyme Ib) (Nakamura et al., 1994). Epoxide hydrolase A (enzyme IIa) and epoxide hydrolase B (enzyme IIb) have also been shown to have different structural properties ([http://www.ncbi.nlm.nih.gov/pubmed/1447132|Nakamura et al., 1992]). Although Arthrobacter sp. strain AD2 can dechlorinate DCP and 3-Chloro-1,2-propanediol, it does not possess epoxide hydrolase activity and so cannot use either compound as a sole carbon source. Partial sequence comparisons have shown that the HHHL of strain AD2 is very similar to the Corynebacterium HHHL A (Nagasawa et al., 1992, Appl. Microbiol. Biotechnol. 36:478-482). Another species, Agrobacterium radiobacter strain AD1, can use DCP or epichlorohydrin as a sole carbon source. The pathway of degradation is non-enantioselective and similar to that of the Corynebacterium strain. The AD1 epoxide hydrolase has been shown to be very similar to the Corynebacterium epoxide hydrolase A. The HHHL however, is both sequentially and immunologically different from HHHL A and HHHL B ([http://www.ncbi.nlm.nih.gov/pubmed/9169427|Rink et al., 1997]).